Organism: Bacillus subtilis 168
Source: SubtiWiki

Genes in order:
1. pspA (BSU_06180): phage shock protein A homolog
2. ydjG (BSU_06190): unknown
3. ydjH (BSU_06200): unknown
4. ydjI (BSU_06210): unknown

Repressed by: abrB
Sigma factor: sigW

Operon: pspA to ydjI operon
